Automatic matches of the figure's words to Homo sapiens gene names (unchecked): AANAT, ASMT, SLC22A3, SLC6A4, DDC, PTS, SPR, KYAT1, SLC7A5, SLC3A2, SLC7A8, KYNU, QPRT

Caption: Proposed gestational age-dependent changes in placental TRP metabolic pathways. The schematic illustration is based on gene expression studies and, in the case of rate-limiting enzymes/key transporters, also on protein, and/or functional activity. The first-trimester placenta preferentially utilizes TRP for generation of 5-HT involved in fetal development and synthesis of KYN metabolites implicated with neuroprotection, antioxidative and redox effects, and DNA repair. On the other hand, the term placenta synthesizes significant amounts of KYN important for immune regulation activities. Collectively, our findings strongly indicate gestational age-related changes in placental handling of TRP and its main metabolites, 5-HT and KYN. This may reflect the changes in placental and fetal demands for metabolites of either pathway to ensure proper embryonic and fetal development throughout pregnancy.
Paper: Dynamics of Tryptophan Metabolic Pathways in Human Placenta and Placental-Derived Cells: Effect of Gestation Age and Trophoblast Differentiation. Rona Karahoda, et al. Front Cell Dev Biol. 2020;8:574034. PMC7530341, F6
Pathway figure: Proposed gestational age-dependent changes in placental TRP metabolic pathways
